Reaction: CDP-choline:1-alkyl-2-acetylglycerol cholinephosphotransferase
KEGG reaction R04321

[Equation]
CDP-choline + 1-Alkyl-2-acetyl-sn-glycerol <=> CMP + 2-Acetyl-1-alkyl-sn-glycero-3-phosphocholine

[Compounds]
* CMP (C00055, C9H14N3O8P)
* CDP-choline (C00307, C14H26N4O11P2)
* 1-Alkyl-2-acetyl-sn-glycerol (C03820, C5H9O4R)
* 2-Acetyl-1-alkyl-sn-glycero-3-phosphocholine (C04598, C10H22NO7PR)

[Substrate-product pairs]
* CMP / CDP-choline (RC00002)
* 1-Alkyl-2-acetyl-sn-glycerol / 2-Acetyl-1-alkyl-sn-glycero-3-phosphocholine (RC00017)

[Pathways]
* Ether lipid metabolism (map00565)
* Metabolic pathways (map01100)

[Enzymes]
* diacylglycerol cholinephosphotransferase (EC 2.7.8.2)

[Orthologs]
* diacylglycerol cholinephosphotransferase (CHPT1, CPT1, K00994): human CHPT1; budding yeast CPT1
* choline/ethanolamine phosphotransferase (CEPT1, K13644): human CEPT1

[Cross-references]
* RHEA: 36186
